# Dihydrolipoyllysine-residue acetyltransferase component of pyruvate dehydrogenase complex, mitochondrial (PDA2, YNL071W, UniProt P12695); also called Dihydrolipoamide acetyltransferase component of pyruvate dehydrogenase complex, Pyruvate dehydrogenase complex component E2, PDC-E2, PDCE2

Organism: Saccharomyces cerevisiae S288C
EC: 2.3.1.12
Location: Mitochondrion matrix
General function: Involved in acyltransferase activity
Specific function: The pyruvate dehydrogenase complex catalyzes the overall conversion of pyruvate to acetyl-CoA and CO(2)

## Pathways
Pyruvate metabolism (PW002447); TCA Cycle (PW002377); Citrate cycle (TCA cycle) (ec00020); Glycolysis / Gluconeogenesis (ec00010); Pyruvate metabolism (ec00620)

## Reactions
Oxoglutaric acid + NAD + Coenzyme A => Succinyl-CoA + NADH + hydron + Carbon dioxide

## Metabolites
Coenzyme A; NAD; NADH; Oxoglutaric acid; Acetyl-CoA; Succinyl-CoA; hydron; Carbon dioxide

## Gene Ontology
Component: pyruvate dehydrogenase complex; macromolecular complex; protein complex
Function: binding; transferase activity, transferring acyl groups; transferase activity, transferring acyl groups other than amino-acyl groups; acyltransferase activity; protein binding; acetyltransferase activity; S-acetyltransferase activity; catalytic activity; dihydrolipoyllysine-residue acetyltransferase activity; transferase activity
Process: cellular metabolic process; organic acid metabolic process; oxoacid metabolic process; carboxylic acid metabolic process; monocarboxylic acid metabolic process; pyruvate metabolic process; metabolic process

## References
PMID 3050999, PMID 8701611, PMID 9169873, PMID 17322287, PMID 14562106, PMID 18407956